Reaction: phaseollidin hydrate (MNXM4773) = phaseollidin (MNXM734968) + H2O (WATER)
Mass and charge balanced.

The same reaction in each source database:
- KEGG: Phaseollidin hydrate <=> Phaseollidin + H2O
- MetaCyc: phaseollidin-hydrate <= (-)-phaseollidin + H2O
- Rhea: phaseollidin hydrate = phaseollidin + H2O
- ModelSEED: Phaseollidin hydrate = H2O + Phaseollidin

Names: phaseollidin-hydrate hydro-lyase; 16alpha-hydroxyprogesterone hydro-lyase; Phaseollidin-hydrate hydro-lyase; 16alpha-Hydroxyprogesterone hydro-lyase; R04728; phaseollidin hydratase; phaseollidin-hydrate hydro-lyase (phaseollidin-forming)
EC numbers: 4.2.1.97 (phaseollidin hydratase)
Source identifiers: KEGG R04728, MetaCyc 4.2.1.97-RXN, Rhea 19769, ModelSEED rxn03233
MetaNetX MNXR109084
